ACE: innate immunity interactions
Curated in InnateDB. Organism: Homo sapiens.

- ACE cleaves AGT (protein cleavage; ACE as enzyme, AGT as enzyme target). cleavage assay, epithelial cell, ovary cell line, PMID 1848554
- ACE cleaves APP (protein cleavage; APP as enzyme target, ACE as enzyme). cleavage assay, PMID 17687040
- ACE cleaves APP (protein cleavage; APP as enzyme target, ACE as enzyme). cleavage assay, PMID 19773553
- ACE cleaves GNRH1 (protein cleavage; GNRH1 as enzyme target, ACE as enzyme). cleavage assay, epithelial cell, ovary cell line, PMID 7683654
- ACE cleaves KNG1 (protein cleavage; ACE as enzyme, KNG1 as enzyme target). cleavage assay, epithelial cell, ovary cell line, PMID 7683654
- ACE cleaves TAC1 (protein cleavage; TAC1 as enzyme target, ACE as enzyme). cleavage assay, epithelial cell, ovary cell line, PMID 7683654
- ACE inhibitor elicits ACE dimerization (physical association). protein cross-linking with a bifunctional reagent, aortic endothelial cell, PMID 16476786
- ACE inhibitor elicits ACE dimerization (physical association). protein cross-linking with a bifunctional reagent, endothelial cell of umbilical vein, PMID 16476786
- ACE physically associates with MYH9 (physical association). affinity chromatography technology, endothelial cell of umbilical vein, PMID 16186248
- ACE physically associates with MYH9 (physical association). coimmunoprecipitation, aortic endothelial cell, PMID 16186248
- CSNK2B phosphorylates ACE (phosphorylation reaction; ACE as enzyme target, CSNK2B as enzyme). protein kinase assay, epithelial cell, PMID 12386153